ARPC1B (Homo sapiens): relations recorded in PhosphoSitePlus

ARPC1B has its phosphorylation controlled by AURKA [PMID 14749719, 20603326, 26160174]; PAK1 [PMID 14749719, 20603326, 26160174].